Air Pollutants (part 41 of 49)
Mus musculus, Comparative Toxicogenomics Database, MeSH D000393

- [Air Pollutants results in increased abundance of [Ozone co-treated with Soot]] which results in decreased expression of SRPX2 mRNA (PMID 34911549)
- [Air Pollutants results in increased abundance of Ozone] which results in increased expression of SRPX2 mRNA (PMID 34911549)
- [Air Pollutants results in increased abundance of [Ozone co-treated with Soot]] which results in decreased expression of SRRM2 mRNA (PMID 34911549)
- [Air Pollutants results in increased abundance of Particulate Matter] which results in increased expression of SRRM2 mRNA (PMID 32579111)
- [Air Pollutants results in increased abundance of Particulate Matter] which results in increased expression of SRRM4 mRNA (PMID 32579111)
- [Air Pollutants results in increased abundance of Particulate Matter] which results in increased expression of SRSF3 mRNA (PMID 32579111)
- [Air Pollutants results in increased abundance of [Ozone co-treated with Soot]] which results in increased expression of SRXN1 mRNA (PMID 34911549)
- [Air Pollutants results in increased abundance of Ozone] which results in increased expression of SRXN1 mRNA (PMID 34911549)
- [Air Pollutants results in increased abundance of Particulate Matter] which results in increased expression of SSH1 mRNA (PMID 32579111)
- [Air Pollutants results in increased abundance of [Ozone co-treated with Soot]] which results in decreased expression of SSH2 mRNA (PMID 34911549)
- [Air Pollutants results in increased abundance of Ozone] which results in decreased expression of SSH2 mRNA (PMID 34911549)
- [Air Pollutants results in increased abundance of Particulate Matter] which results in decreased expression of SSH3 mRNA (PMID 29883952)
- [Air Pollutants results in increased abundance of [Ozone co-treated with Soot]] which results in increased expression of SSR4 mRNA (PMID 34911549)
- [Air Pollutants results in increased abundance of [Ozone co-treated with Soot]] which results in increased expression of SSRP1 mRNA (PMID 34911549)
- [Air Pollutants results in increased abundance of Ozone] which results in decreased expression of SSTR1 mRNA (PMID 27106289)
- [Air Pollutants results in increased abundance of [Ozone co-treated with Soot]] which results in decreased expression of SSTR4 mRNA (PMID 34911549)
- [Air Pollutants results in increased abundance of Particulate Matter] which results in increased expression of SSTR4 mRNA (PMID 32579111)
- [Air Pollutants results in increased abundance of Ozone] which results in decreased expression of SSTY1 mRNA (PMID 27106289)
- [Air Pollutants results in increased abundance of [Ozone co-treated with Soot]] which results in increased expression of SSX2IP mRNA (PMID 34911549)
- [Air Pollutants results in increased abundance of Ozone] which results in increased expression of SSX2IP mRNA (PMID 34911549)
- [Air Pollutants results in increased abundance of [Ozone co-treated with Soot]] which results in increased expression of ST14 mRNA (PMID 34911549)
- [Air Pollutants results in increased abundance of Ozone] which results in increased expression of ST14 mRNA (PMID 34911549)
- [Air Pollutants results in increased abundance of Particulate Matter] which results in increased expression of ST18 mRNA (PMID 32579111)
- [Air Pollutants results in increased abundance of [Ozone co-treated with Soot]] which results in decreased expression of ST3GAL2 mRNA (PMID 34911549)
- [Air Pollutants results in increased abundance of Particulate Matter] which results in increased expression of ST3GAL5 mRNA (PMID 32780721)
- [Air Pollutants results in increased abundance of [Ozone co-treated with Soot]] which results in decreased expression of ST3GAL6 mRNA (PMID 34911549)
- [Air Pollutants results in increased abundance of Particulate Matter] which results in decreased expression of ST6GAL1 mRNA (PMID 36008994)
- [Air Pollutants results in increased abundance of [Ozone co-treated with Soot]] which results in decreased expression of ST6GALNAC2 mRNA (PMID 34911549)
- [Air Pollutants results in increased abundance of Ozone] which results in decreased expression of ST6GALNAC3 mRNA (PMID 27106289)
- [Air Pollutants results in increased abundance of [Ozone co-treated with Soot]] which results in decreased expression of ST8SIA1 mRNA (PMID 34911549)
- [Air Pollutants results in increased abundance of Ozone] which results in decreased expression of ST8SIA1 mRNA (PMID 34911549)
- [Air Pollutants results in increased abundance of [Ozone co-treated with Soot]] which results in decreased expression of ST8SIA2 mRNA (PMID 34911549)
- [Air Pollutants results in increased abundance of [Ozone co-treated with Soot]] which results in decreased expression of ST8SIA4 mRNA (PMID 34911549)
- [Air Pollutants results in increased abundance of Particulate Matter] which results in decreased expression of ST8SIA4 mRNA (PMID 29883952)
- [Air Pollutants results in increased abundance of [Ozone co-treated with Soot]] which results in increased expression of ST8SIA6 mRNA (PMID 34911549)
- [Air Pollutants results in increased abundance of Ozone] which results in increased expression of STAM mRNA (PMID 34911549)
- [Air Pollutants results in increased abundance of Particulate Matter] which results in increased expression of STAP1 mRNA (PMID 36008994)
- [Air Pollutants results in increased abundance of Soot] which results in decreased expression of STAP2 mRNA (PMID 34911549)
- [Air Pollutants results in increased abundance of [Ozone co-treated with Soot]] which results in decreased expression of STAR mRNA (PMID 34911549)
- [Air Pollutants results in increased abundance of Ozone] which results in decreased expression of STAR mRNA (PMID 34911549)
- [Air Pollutants results in increased abundance of [Ozone co-treated with Soot]] which results in decreased expression of STARD13 mRNA (PMID 34911549)
- [Air Pollutants results in increased abundance of Particulate Matter] which results in decreased expression of STARD4 mRNA (PMID 32780721)
- [Air Pollutants results in increased abundance of [Ozone co-treated with Soot]] which results in decreased expression of STARD8 mRNA (PMID 34911549)
- [Air Pollutants results in increased abundance of Ozone] which results in decreased expression of STARD8 mRNA (PMID 34911549)
- [Air Pollutants results in increased abundance of [Ozone co-treated with Soot]] which results in decreased expression of STARD9 mRNA (PMID 34911549)
- [Air Pollutants results in increased abundance of Ozone] which results in decreased expression of STARD9 mRNA (PMID 34911549)
- [Air Pollutants results in increased abundance of Soot] which results in decreased expression of STARD9 mRNA (PMID 34911549)
- [Air Pollutants results in increased abundance of [Ozone co-treated with Soot]] which results in decreased expression of STAT1 mRNA (PMID 34911549)
- [Air Pollutants results in increased abundance of Particulate Matter] which results in decreased expression of STAT1 mRNA (PMID 20932730)
- [Air Pollutants results in increased abundance of Particulate Matter] which results in increased expression of STAT2 mRNA (PMID 36008994)
- [Air Pollutants results in increased abundance of [Ozone co-treated with Soot]] which results in decreased expression of STAT4 mRNA (PMID 34911549)
- [Air Pollutants results in increased abundance of Ozone] which results in decreased expression of STAT4 mRNA (PMID 34911549)
- [Air Pollutants results in increased abundance of [Ozone co-treated with Soot]] which results in decreased expression of STAT5B mRNA (PMID 34911549)
- [Air Pollutants results in increased abundance of Particulate Matter] which results in decreased expression of STAT5B mRNA (PMID 29883952)
- [Air Pollutants results in increased abundance of [Ozone co-treated with Soot]] which results in decreased expression of STC1 mRNA (PMID 34911549)
- [Air Pollutants results in increased abundance of Ozone] which results in decreased expression of STC1 mRNA (PMID 34911549)
- [Air Pollutants results in increased abundance of Particulate Matter] which results in decreased expression of STC1 mRNA (PMID 36008994)
- [Air Pollutants results in increased abundance of [Ozone co-treated with Soot]] which results in increased expression of STEAP1 mRNA (PMID 34911549)
- [Air Pollutants results in increased abundance of Ozone] which results in increased expression of STEAP1 mRNA (PMID 34911549)
- [Air Pollutants results in increased abundance of Particulate Matter] which results in increased expression of STEAP1 mRNA (PMID 30682754)
- [Air Pollutants results in increased abundance of [Ozone co-treated with Soot]] which results in increased expression of STEAP2 mRNA (PMID 34911549)
- [Air Pollutants results in increased abundance of Ozone] which results in increased expression of STEAP2 mRNA (PMID 34911549)
- [Air Pollutants results in increased abundance of Particulate Matter] which results in increased expression of STEAP2 mRNA (PMID 30682754, 34356074)
- [Air Pollutants results in increased abundance of Soot] which results in increased expression of STEAP2 mRNA (PMID 34911549)
- [Air Pollutants results in increased abundance of [Ozone co-treated with Soot]] which results in decreased expression of STEAP3 mRNA (PMID 34911549)
- [Air Pollutants results in increased abundance of Ozone] which results in decreased expression of STEAP3 mRNA (PMID 34911549)
- [[Air Pollutants results in increased abundance of Particulate Matter] which co-treated with Ovalbumin] results in increased expression of STFA1 mRNA (PMID 32846909)
- [Air Pollutants results in increased abundance of [Ozone co-treated with Soot]] which results in increased expression of STFA2L1 mRNA (PMID 34911549)
- [Air Pollutants results in increased abundance of Soot] which results in increased expression of STFA2L1 mRNA (PMID 34911549)
- [[Air Pollutants results in increased abundance of Particulate Matter] which co-treated with Ovalbumin] results in increased expression of STFA3 mRNA (PMID 32846909)
- [Air Pollutants results in increased abundance of Particulate Matter] which results in increased expression of STFA3 mRNA (PMID 32846909)
- [Air Pollutants results in increased abundance of [Ozone co-treated with Soot]] which results in increased expression of STIL mRNA (PMID 34911549)
- [Air Pollutants results in increased abundance of Ozone] which results in increased expression of STIL mRNA (PMID 34911549)
- [Air Pollutants results in increased abundance of Particulate Matter] which results in decreased expression of STIL mRNA (PMID 36008994)
- [Air Pollutants results in increased abundance of [Ozone co-treated with Soot]] which results in decreased expression of STIMATE mRNA (PMID 34911549)
- [Air Pollutants results in increased abundance of [Ozone co-treated with Soot]] which results in decreased expression of STK10 mRNA (PMID 34911549)
- [Air Pollutants results in increased abundance of [Ozone co-treated with Soot]] which results in decreased expression of STK17B mRNA (PMID 34911549)
- [Air Pollutants results in increased abundance of Soot] which results in increased expression of STK17B mRNA (PMID 34911549)
- [Air Pollutants results in increased abundance of Particulate Matter] which results in increased expression of STK40 mRNA (PMID 36008994)
- [Air Pollutants results in increased abundance of [Ozone co-treated with Soot]] which results in increased expression of STMN1 mRNA (PMID 34911549)
- [Air Pollutants results in increased abundance of Ozone] which results in increased expression of STMN1 mRNA (PMID 34911549)
- [Air Pollutants results in increased abundance of Particulate Matter] which results in decreased expression of STMN1 mRNA (PMID 36008994)
- [Air Pollutants results in increased abundance of [Ozone co-treated with Soot]] which results in decreased expression of STMN2 mRNA (PMID 34911549)
- [Air Pollutants results in increased abundance of Ozone] which results in decreased expression of STMN2 mRNA (PMID 34911549)
- [Air Pollutants results in increased abundance of Ozone] which results in decreased expression of STMND1 mRNA (PMID 34911549)
- [Air Pollutants results in increased abundance of [Ozone co-treated with Soot]] which results in increased expression of STN1 mRNA (PMID 34911549)
- [Air Pollutants results in increased abundance of [Ozone co-treated with Soot]] which results in decreased expression of STON1 mRNA (PMID 34911549)
- [Air Pollutants results in increased abundance of Particulate Matter] which results in increased expression of STON2 mRNA (PMID 29883952)
- [Air Pollutants results in increased abundance of [Ozone co-treated with Soot]] which results in increased expression of STPG1 mRNA (PMID 34911549)
- [Air Pollutants results in increased abundance of Particulate Matter] which results in increased expression of STRADA mRNA (PMID 32579111)
- [Air Pollutants results in increased abundance of [Ozone co-treated with Soot]] which results in increased expression of STRBP mRNA (PMID 34911549)
- [Air Pollutants results in increased abundance of Ozone] which results in increased expression of STRBP mRNA (PMID 34911549)
- [Air Pollutants results in increased abundance of Particulate Matter] which results in increased expression of STRN4 mRNA (PMID 32579111)
- [Air Pollutants results in increased abundance of Particulate Matter] which results in increased expression of STX11 mRNA (PMID 36008994)
- [Air Pollutants results in increased abundance of Soot] which results in increased expression of STX11 mRNA (PMID 34911549)
- [Air Pollutants results in increased abundance of [Ozone co-treated with Soot]] which results in decreased expression of STX1A mRNA (PMID 34911549)
- [Air Pollutants results in increased abundance of [Ozone co-treated with Soot]] which results in decreased expression of STX5A mRNA (PMID 34911549)
- [Air Pollutants results in increased abundance of [Ozone co-treated with Soot]] which results in decreased expression of STXBP1 mRNA (PMID 34911549)
- [Air Pollutants results in increased abundance of Ozone] which results in decreased expression of STXBP5 mRNA (PMID 27106289)
- [Air Pollutants results in increased abundance of [Ozone co-treated with Soot]] which results in increased expression of STYXL1 mRNA (PMID 34911549)
- [Air Pollutants results in increased abundance of Particulate Matter] which results in increased expression of SUB1 mRNA (PMID 32579111)
- [Air Pollutants results in increased abundance of Particulate Matter] which results in increased expression of SUCLG1 mRNA (PMID 32579111)
- [Air Pollutants results in increased abundance of Particulate Matter] which results in increased expression of SUCLG2 mRNA (PMID 32579111)
- [Air Pollutants results in increased abundance of [Ozone co-treated with Soot]] which results in decreased expression of SUFU mRNA (PMID 34911549)
- [Air Pollutants results in increased abundance of Particulate Matter] which results in increased expression of SUFU mRNA (PMID 32579111)
- [Air Pollutants results in increased abundance of Particulate Matter] which results in increased expression of SUGP2 mRNA (PMID 32579111)
- [Air Pollutants results in increased abundance of [Ozone co-treated with Soot]] which affects the expression of SULT1A1 mRNA (PMID 34911549)
- [Air Pollutants results in increased abundance of Ozone] which affects the expression of SULT1A1 mRNA (PMID 34911549)
- [Air Pollutants results in increased abundance of Ozone] which results in decreased expression of SULT1A1 mRNA (PMID 27106289)
- [Air Pollutants results in increased abundance of Particulate Matter] which results in decreased expression of SULT1B1 mRNA (PMID 29883952)
- [Air Pollutants results in increased abundance of Ozone] which results in decreased expression of SULT1C2 mRNA (PMID 27106289)
- [Air Pollutants results in increased abundance of Particulate Matter] which results in increased expression of SULT1D1 mRNA (PMID 39002939)
- [Air Pollutants results in increased abundance of Ozone] which results in increased expression of SULT2A3 mRNA (PMID 27106289)
- [Air Pollutants results in increased abundance of Ozone] which results in decreased expression of SULT2A4 mRNA (PMID 27106289)
- [Air Pollutants results in increased abundance of [Ozone co-treated with Soot]] which results in decreased expression of SULT5A1 mRNA (PMID 34911549)
- [Air Pollutants results in increased abundance of Particulate Matter] which results in decreased expression of SULT5A1 mRNA (PMID 34356074)
- [Air Pollutants results in increased abundance of Particulate Matter] which results in increased expression of SUMF2 mRNA (PMID 32579111)
- [Air Pollutants results in increased abundance of Soot] which results in decreased expression of SUMF2 mRNA (PMID 34911549)
- [Air Pollutants results in increased abundance of Particulate Matter] which results in increased expression of SUMO1 mRNA (PMID 32579111)
- [Air Pollutants results in increased abundance of Particulate Matter] which results in increased expression of SUPT5 mRNA (PMID 32579111)
- [Air Pollutants results in increased abundance of Particulate Matter] which results in increased expression of SUSD4 mRNA (PMID 32579111)
- [Air Pollutants results in increased abundance of [Ozone co-treated with Soot]] which results in increased expression of SUV39H1 mRNA (PMID 34911549)
- [Air Pollutants results in increased abundance of Soot] which results in decreased expression of SUV39H1 mRNA (PMID 34911549)
- [Air Pollutants results in increased abundance of [Ozone co-treated with Soot]] which results in increased expression of SUV39H2 mRNA (PMID 34911549)
- [Air Pollutants results in increased abundance of Ozone] which results in increased expression of SUV39H2 mRNA (PMID 34911549)
- [Air Pollutants results in increased abundance of [Ozone co-treated with Soot]] which results in decreased expression of SVEP1 mRNA (PMID 34911549)
- [Air Pollutants results in increased abundance of Particulate Matter] which results in increased expression of SVIP mRNA (PMID 32579111)
- [Air Pollutants results in increased abundance of Ozone] which results in decreased expression of SVOP mRNA (PMID 27106289)
- [Air Pollutants results in increased abundance of Particulate Matter] which results in increased expression of SVOP mRNA (PMID 36008994)
- [Air Pollutants results in increased abundance of [Ozone co-treated with Soot]] which results in decreased expression of SWAP70 mRNA (PMID 34911549)
- [Air Pollutants results in increased abundance of Ozone] which results in decreased expression of SWAP70 mRNA (PMID 27106289)
- [Air Pollutants results in increased abundance of [Ozone co-treated with Soot]] which results in increased expression of SWI5 mRNA (PMID 34911549)
- [Air Pollutants results in increased abundance of Particulate Matter] which results in increased expression of SWI5 mRNA (PMID 32579111)
- [Air Pollutants results in increased abundance of [Ozone co-treated with Soot]] which results in increased expression of SYCE2 mRNA (PMID 34911549)
- [Air Pollutants results in increased abundance of Ozone] which results in increased expression of SYCE2 mRNA (PMID 34911549)
- [Air Pollutants results in increased abundance of Ozone] which results in increased expression of SYCP2 mRNA (PMID 27106289)
- [Air Pollutants results in increased abundance of [Ozone co-treated with Soot]] which results in decreased expression of SYDE1 mRNA (PMID 34911549)
- [Air Pollutants results in increased abundance of Particulate Matter] which results in increased expression of SYF2 mRNA (PMID 32579111)
- [Air Pollutants results in increased abundance of [Ozone co-treated with Soot]] which results in decreased expression of SYK mRNA (PMID 34911549)
- [Air Pollutants results in increased abundance of Particulate Matter] which results in increased expression of SYMPK mRNA (PMID 32579111)
- [Air Pollutants results in increased abundance of Particulate Matter] which results in increased expression of SYN1 mRNA (PMID 32579111)
- [Air Pollutants results in increased abundance of Particulate Matter] which results in increased expression of SYNA mRNA (PMID 32579111)
- [Air Pollutants results in increased abundance of Particulate Matter] which results in decreased expression of SYNC mRNA (PMID 29883952)
- [Air Pollutants results in increased abundance of [Ozone co-treated with Soot]] which results in decreased expression of SYNE1 mRNA (PMID 34911549)
- [Air Pollutants results in increased abundance of Ozone] which results in decreased expression of SYNE1 mRNA (PMID 34911549)
- [Air Pollutants results in increased abundance of Particulate Matter] which results in increased expression of SYNE1 mRNA (PMID 29883952)
- [Air Pollutants results in increased abundance of Ozone] which results in decreased expression of SYNE2 mRNA (PMID 27106289)
- [Air Pollutants results in increased abundance of [Ozone co-treated with Soot]] which results in increased expression of SYNE4 mRNA (PMID 34911549)
- [Air Pollutants results in increased abundance of Particulate Matter] which results in increased expression of SYNGAP1 mRNA (PMID 32579111)
- [Air Pollutants results in increased abundance of Particulate Matter] which results in increased expression of SYNGR1 mRNA (PMID 32579111)
- [Air Pollutants results in increased abundance of [Ozone co-treated with Soot]] which results in decreased expression of SYNM mRNA (PMID 34911549)
- [Air Pollutants results in increased abundance of Ozone] which results in decreased expression of SYNM mRNA (PMID 27106289, 34911549)
- [Air Pollutants results in increased abundance of Particulate Matter] which results in increased expression of SYNPO mRNA (PMID 32579111)
- [Air Pollutants results in increased abundance of Ozone] which results in decreased expression of SYNPO2 mRNA (PMID 34911549)
- [Air Pollutants results in increased abundance of Ozone] which results in decreased expression of SYP mRNA (PMID 34911549)
- [Air Pollutants results in increased abundance of [Ozone co-treated with Soot]] which results in increased expression of SYT12 mRNA (PMID 34911549)
- [Air Pollutants results in increased abundance of Ozone] which results in increased expression of SYT12 mRNA (PMID 27106289, 34911549)
- [Air Pollutants results in increased abundance of Ozone] which results in increased expression of SYT13 mRNA (PMID 27106289)
- [Air Pollutants results in increased abundance of Particulate Matter] which results in increased expression of SYT17 mRNA (PMID 32579111)
- [Air Pollutants results in increased abundance of [Ozone co-treated with Soot]] which results in increased expression of SYT2 mRNA (PMID 34911549)
- [Air Pollutants results in increased abundance of Particulate Matter] which results in increased expression of SYT7 mRNA (PMID 32579111)
- [Air Pollutants results in increased abundance of [Ozone co-treated with Soot]] which results in increased expression of SYT8 mRNA (PMID 34911549)
- [Air Pollutants results in increased abundance of Ozone] which results in increased expression of SYT8 mRNA (PMID 27106289, 34911549)
- [Air Pollutants results in increased abundance of Particulate Matter] which results in increased expression of SYT8 mRNA (PMID 29883952)
- [Air Pollutants results in increased abundance of [Ozone co-treated with Soot]] which results in increased expression of SYTL1 mRNA (PMID 34911549)
- [Air Pollutants results in increased abundance of Particulate Matter] which affects the expression of SYTL2 mRNA (PMID 32780721)
- [Air Pollutants results in increased abundance of Ozone] which results in increased expression of SYTL5 mRNA (PMID 34911549)
- [Air Pollutants results in increased abundance of Particulate Matter] which results in decreased expression of SYVN1 mRNA (PMID 29883952)
- [Air Pollutants results in increased abundance of Particulate Matter] which results in increased expression of SYVN1 mRNA (PMID 32579111)
- [Air Pollutants results in increased abundance of Particulate Matter] which results in increased expression of SZT2 mRNA (PMID 32579111)
- [Air Pollutants results in increased abundance of Ozone] which results in decreased expression of T2 mRNA (PMID 27106289)
- [Air Pollutants results in increased abundance of Particulate Matter] which results in increased expression of TAB2 mRNA (PMID 34331613)
- [Air Pollutants results in increased abundance of Particulate Matter] which results in increased expression of TAB2 protein (PMID 34331613)
- [Air Pollutants results in increased abundance of [Ozone co-treated with Soot]] which results in decreased expression of TACC1 mRNA (PMID 34911549)
- [Air Pollutants results in increased abundance of [Ozone co-treated with Soot]] which results in increased expression of TACC3 mRNA (PMID 34911549)
- [Air Pollutants results in increased abundance of Ozone] which results in increased expression of TACC3 mRNA (PMID 27106289, 34911549)
- [Air Pollutants results in increased abundance of Particulate Matter] which results in decreased expression of TACC3 mRNA (PMID 36008994)
- [Air Pollutants results in increased abundance of Particulate Matter] which results in decreased expression of TACR2 mRNA (PMID 32579111)
- [Air Pollutants results in increased abundance of Particulate Matter] which results in decreased expression of TACR3 mRNA (PMID 29883952)
- [Air Pollutants results in increased abundance of [Ozone co-treated with Soot]] which results in increased expression of TACSTD2 mRNA (PMID 34911549)
- [Air Pollutants results in increased abundance of Ozone] which results in increased expression of TACSTD2 mRNA (PMID 34911549)
- [Air Pollutants results in increased abundance of [Ozone co-treated with Soot]] which results in increased expression of TAF10 mRNA (PMID 34911549)
- [Air Pollutants results in increased abundance of Particulate Matter] which results in increased expression of TAF13 mRNA (PMID 32579111)
- [Air Pollutants results in increased abundance of Ozone] which results in increased expression of TAF4B mRNA (PMID 27106289)
- [Air Pollutants results in increased abundance of [Ozone co-treated with Soot]] which results in increased expression of TAF9 mRNA (PMID 34911549)
- [Air Pollutants results in increased abundance of Ozone] which results in increased expression of TAF9 mRNA (PMID 34911549)
- [Air Pollutants results in increased abundance of Ozone] which results in decreased expression of TAFA1 mRNA (PMID 27106289, 34911549)
- [Air Pollutants results in increased abundance of [Ozone co-treated with Soot]] which results in increased expression of TAFA5 mRNA (PMID 34911549)
- [Air Pollutants results in increased abundance of [Ozone co-treated with Soot]] which results in decreased expression of TAGAP mRNA (PMID 34911549)
- [Air Pollutants results in increased abundance of Ozone] which results in decreased expression of TAGAP mRNA (PMID 34911549)
- [Air Pollutants results in increased abundance of Particulate Matter] which results in decreased expression of TAGAP mRNA (PMID 36008994)
- [Air Pollutants results in increased abundance of [Ozone co-treated with Soot]] which results in decreased expression of TAL1 mRNA (PMID 34911549)
- [Air Pollutants results in increased abundance of Ozone] which results in decreased expression of TANGO2 mRNA (PMID 34911549)
- [Air Pollutants results in increased abundance of [Ozone co-treated with Soot]] which results in decreased expression of TAOK2 mRNA (PMID 34911549)
- [Air Pollutants results in increased abundance of Particulate Matter] which results in increased expression of TAOK2 mRNA (PMID 32579111)
- [Air Pollutants results in increased abundance of [Ozone co-treated with Soot]] which results in decreased expression of TAP1 mRNA (PMID 34911549)
- [Air Pollutants results in increased abundance of Ozone] which results in decreased expression of TAP1 mRNA (PMID 34911549)
- [Air Pollutants results in increased abundance of Ozone] which results in increased expression of TAPT1 mRNA (PMID 34911549)
- [Air Pollutants results in increased abundance of Soot] which results in increased expression of TAPT1 mRNA (PMID 34911549)
- [Air Pollutants results in increased abundance of Ozone] which results in decreased expression of TAS1R2 mRNA (PMID 27106289)
- [Air Pollutants results in increased abundance of Particulate Matter] which results in decreased expression of TAS2R110 mRNA (PMID 29883952)
- [Air Pollutants results in increased abundance of [Ozone co-treated with Soot]] which results in decreased expression of TAT mRNA (PMID 34911549)
- [Air Pollutants results in increased abundance of Soot] which results in decreased expression of TBC1D10A mRNA (PMID 34911549)
- [Air Pollutants results in increased abundance of [Ozone co-treated with Soot]] which results in increased expression of TBC1D2 mRNA (PMID 34911549)
- [Air Pollutants results in increased abundance of Ozone] which results in increased expression of TBC1D2 mRNA (PMID 34911549)
- [Air Pollutants results in increased abundance of Ozone] which results in increased expression of TBC1D25 mRNA (PMID 34911549)
- [Air Pollutants results in increased abundance of Particulate Matter] which results in increased expression of TBC1D25 mRNA (PMID 32579111)
- [Air Pollutants results in increased abundance of Particulate Matter] which results in increased expression of TBC1D2B mRNA (PMID 29883952)
- [Air Pollutants results in increased abundance of [Ozone co-treated with Soot]] which results in decreased expression of TBC1D30 mRNA (PMID 34911549)
- [Air Pollutants results in increased abundance of Ozone] which results in decreased expression of TBC1D30 mRNA (PMID 34911549)
- [Air Pollutants results in increased abundance of Particulate Matter] which results in decreased expression of TBC1D30 mRNA (PMID 29883952)
- [Air Pollutants results in increased abundance of [Ozone co-treated with Soot]] which results in increased expression of TBC1D31 mRNA (PMID 34911549)
